Organism: Mus musculus

Ligands in cell-cell communication lists:
Mif (Macrophage migration inhibitory factor): listed by CellChatDB v2; MIF signalling; secreted signaling; PMID 29637711, 26175090

Receptor: Cd74+Cd44